RHEA:38399: 1,2,3-tri-(9Z)-hexadecenoylglycerol + H2O = 2,3-di-(9Z)-hexadecenoyl-sn-glycerol + (9Z)-hexadecenoate + H(+)

Left side:
- 1,2,3-tri-(9Z)-hexadecenoylglycerol [1,2,3-tripalmitoleoylglycerol]: CHEBI:75841; formula C51H92O6, charge 0; SMILES CCCCCC/C=C\CCCCCCCC(=O)OCC(COC(=O)CCCCCCC/C=C\CCCCCC)OC(=O)CCCCCCC/C=C\CCCCCC
- H2O [water]: CHEBI:15377; formula H2O, charge 0; SMILES O
Right side:
- 2,3-di-(9Z)-hexadecenoyl-sn-glycerol [2,3-dipalmitoleoyl-sn-glycerol]: CHEBI:75853; formula C35H64O5, charge 0; SMILES CCCCCC/C=C\CCCCCCCC(=O)OC[C@@H](CO)OC(=O)CCCCCCC/C=C\CCCCCC
- (9Z)-hexadecenoate [palmitoleate]: CHEBI:32372; formula C16H29O2, charge -1; SMILES CCCCCC/C=C\CCCCCCCC(=O)[O-]
- H(+) [hydron]: CHEBI:15378; formula H, charge 1; SMILES [H+]
Reaction SMILES (left to right): CCCCCC/C=C\CCCCCCCC(=O)OCC(COC(=O)CCCCCCC/C=C\CCCCCC)OC(=O)CCCCCCC/C=C\CCCCCC.[H]O[H]>>CCCCCC/C=C\CCCCCCCC(=O)OC[C@@H](CO)OC(=O)CCCCCCC/C=C\CCCCCC.CCCCCC/C=C\CCCCCCCC(=O)[O-].[H+]
Status: approved, chemically balanced.
Gene Ontology function: GO:0004806 triacylglycerol lipase activity
Specific form of: a triacyl-sn-glycerol + H2O = a 2,3-diacyl-sn-glycerol + a fatty acid + H(+) (RHEA:38499)

Enzymes curated in Swiss-Prot (4 proteins, 4 organisms):
- Mus musculus (Mouse): Pnpla2, Patatin-like phospholipase domain-containing protein 2 (Q8BJ56; physiological direction left-to-right; experimental; PMID:23066022)
- Bos taurus (Bovine): PNPLA2, Patatin-like phospholipase domain-containing protein 2 (Q2KI18; physiological direction left-to-right; by similarity)
- Homo sapiens (Human): PNPLA2, Patatin-like phospholipase domain-containing protein 2 (Q96AD5; physiological direction left-to-right; by similarity)
- Rattus norvegicus (Rat): Pnpla2, Patatin-like phospholipase domain-containing protein 2 (P0C548; physiological direction left-to-right; by similarity)

Literature: PMID:23066022
